The Uncharacterized Archaeal/Bacterial 6 TMS Protein (UAB6P) Family (TC 9.B.343)
============================================================

Transporter Classification Database family. Class 9: Incompletely Characterized Transport Systems; subclass 9.B: Putative transport proteins.

The Uncharacterized Archaeal/Bacterial 6 TMS Protein (UAB6P) Family

These proteins have 6 TMSs in a 2 + 2 + 2 TMS arrangement.